OptFlux repository model iMA871: Biosynthesis of Zymosterol and Ergosterol
Organism: an organism that the file does not name
11 reactions and 13 genes.

1. Cytochrome p450 lanosterol 14A-demethylase (ERG11) (973)
   3 Oxygen_O2 + Lanosterol_C30H50O + 3 NADPH_C21H30N7O17P3 => 4 H2O_H2O + 4,4-Dimethylcholesta-8,14,24-triene-3-ol + 3 NADP(+)_C21H28N7O17P3 + Formate_CH2O2  (cytoplasm)
   Genes: g38711 or g55947

2. C-14 sterol reductase (ERG24) (974)
   4,4-Dimethylcholesta-8,14,24-triene-3-ol + NADPH_C21H30N7O17P3 => 4,4-Dimethylcholesta-8,24-diene-3-ol + NADP(+)_C21H28N7O17P3  (cytoplasm)
   Genes: g51895

3. C-4 sterol methyl oxidase (ERG25) (975)
   4,4-Dimethylcholesta-8,24-diene-3-ol + 3 Oxygen_O2 + 3 NADPH_C21H30N7O17P3 => 4 H2O_H2O + 3 NADP(+)_C21H28N7O17P3 + 4-methylcholesta-8,24-diene-3-ol-4-carboxylate  (cytoplasm)
   Genes: g44595

4. C-4 sterol decarboxylase (ERG26) (976)
   4-methylcholesta-8,24-diene-3-ol-4-carboxylate => 4-methylcholesta-8,24-diene-3-ol + CO2_CO2  (cytoplasm)
   Genes: g200652

5. C-4 sterol methyl oxidase (ERG25) (977)
   3 Oxygen_O2 + 4-methylcholesta-8,24-diene-3-ol + 3 NADPH_C21H30N7O17P3 => 4 H2O_H2O + Cholesta-8,24-dien-3-ol-4-carboxylate + 3 NADP(+)_C21H28N7O17P3  (cytoplasm)
   Genes: g44595

6. C-4 sterol decarboxylase (ERG26) (978)
   Cholesta-8,24-dien-3-ol-4-carboxylate => Zymosterol_C27H44O + CO2_CO2  (cytoplasm)
   Genes: g200652

7. S-adenosyl-methionine delta-24-sterol-C-methyltransferase (ERG6) (979), EC 2.1.1.41
   Zymosterol_C27H44O + S-Adenosyl-L-methionine, S-Adenosyl-L-methionine; Acylcarnitine => Fecosterol_C28H46O + S-Adenosyl-L-homocysteine_C14H20N6O5S  (cytoplasm)
   Genes: g213016 or g56548

8. C-8 sterol isomerase (ERG1) (980)
   Fecosterol_C28H46O <=> Episterol_C28H46O  (cytoplasm)
   Genes: g206219

9. C-5 sterol desaturase (ERG3) (981)
   Episterol_C28H46O + Oxygen_O2 + NADPH_C21H30N7O17P3 => 2 H2O_H2O + Ergosta-5,7-dienol + NADP(+)_C21H28N7O17P3  (cytoplasm)
   Genes: g200430 or g53645

10. C-22 sterol desaturase (ERG5) (982)
   Oxygen_O2 + Ergosta-5,7-dienol + NADPH_C21H30N7O17P3 => 2 H2O_H2O + Ergosta-5,7,22,24-tetraenol + NADP(+)_C21H28N7O17P3  (cytoplasm)
   Genes: g206266 or g55967

11. C-24 sterol reductase (ERG4) (983)
   Ergosta-5,7,22,24-tetraenol + NADPH_C21H30N7O17P3 => Ergosterol_C28H44O + NADP(+)_C21H28N7O17P3  (cytoplasm)
   Genes: g49423

Genes: g206266, g55967, g49423, g206219, g200430, g53645, g200652, g44595, g213016, g56548, g51895, g38711, g55947